(S)-allantoin degradation in Salmonella typhimurium (strain LT2 / SGSC1412 / ATCC 700720)

Class: Nitrogen metabolism

Member: Ureidoglycolate lyase, gene allA (STM0515), UniProt Q8ZR87, EC 4.3.2.3
  (S)-ureidoglycolate = urea + glyoxylate [RHEA:11304]
  Cofactors: Ni(2+)
  Function: Catalyzes the catabolism of the allantoin degradation intermediate (S)-ureidoglycolate, generating urea and glyoxylate. Involved in the utilization of allantoin as nitrogen source.
  Evidence for the pathway: by sequence model

Sub-pathway: allantoate from (S)-allantoin
Step 1 of 1: Allantoinase, gene allB (STM0523), UniProt Q7CR08, EC 3.5.2.5
  (S)-allantoin + H2O = allantoate + H(+) [RHEA:17029]
  Cofactors: Zn(2+)
  Evidence for the pathway: by sequence model
